Organism: Homo sapiens

Receptors in cell-cell communication lists:
- SDC1 (Syndecan-1): listed by Cellinker (via LIANA)

Ligand: ITGA2
Protein name: Integrin alpha-2